(S)-2-haloacid dehalogenase (EC 3.8.1.2): catalytic mechanism

(S)-2-haloacid dehalogenase catalyses the hydrolytic dehalogenation of L-2-haloacid to the corresponding D-2-hydroxyacid with the inversion of the configuration at the C2 atom. The degradation of halogenated hydrocarbons used in large quantities to make solvents and plastics. The stereospecificity of this enzyme is of interest for its potential use in the biosynthesis of chiral compounds. It is a member of the haloacid dehalogenase superfamily.
Reference protein: (S)-2-haloacid dehalogenase, dhlB (Q60099) of Xanthobacter autotrophicus
Reaction: water (CHEBI:15377) + (S)-2-chloropropanoate (CHEBI:73934) => chloride (CHEBI:17996) + (R)-lactate (CHEBI:16004) + hydron (CHEBI:15378)

Catalytic residues:
- Lys147 (Lys147 in PDB 1qq5 chain A, CATH 3.40.50.1000): activator, hydrogen bond donor
- Asp8 (Asp8 in PDB 1qq5 chain A, CATH 3.40.50.1000): hydrogen bond acceptor, nucleofuge, nucleophile
- Thr12 (Thr12 in PDB 1qq5 chain A, CATH 3.40.50.1000): electrostatic stabiliser, hydrogen bond donor
- Arg39 (Arg39 in PDB 1qq5 chain A, CATH 1.10.150.240): electrostatic stabiliser, hydrogen bond donor
- Ser171 (Ser171 in PDB 1qq5 chain A, CATH 3.40.50.1000): electrostatic stabiliser, hydrogen bond donor
- Asn173 (Asn173 in PDB 1qq5 chain A, CATH 3.40.50.1000): electrostatic stabiliser, hydrogen bond donor
- Phe175 (Phe175 in PDB 1qq5 chain A, CATH 3.40.50.1000): electrostatic stabiliser, polar/non-polar interaction
- Asp176 (Asp176 in PDB 1qq5 chain A, CATH 3.40.50.1000): activator, hydrogen bond acceptor, hydrogen bond donor, proton acceptor, proton donor
- Asn115 (Asn115 in PDB 1qq5 chain A, CATH 3.40.50.1000): electrostatic stabiliser, hydrogen bond acceptor, hydrogen bond donor
- Ser114 (Ser114 in PDB 1qq5 chain A, CATH 3.40.50.1000): electrostatic stabiliser

Mechanism proposal 1 (rating 3 of 3): When the L-2-haloacid is taken into the active site its carboxyl group is recognised by Arg41 before forming a Michaelis compound with the enzyme. The substrate binding drives out a water molecule freeing Asp10's nucleophilic oxygen allowing attack on the C2 carbon via an SN2 mechanism. Asp10 is stabilised by hydrogen bonding to Lys151, Thr14 and Ser175. Arg41 is thought to abstract the halide ion from the substrate. Ser118 serves as the main residue for stabilising the substrate carboxyl moiety in the reaction intermediate. Asn177 and Asp180 are also thought to be involved in the hydrolysis reaction.
Step 1. Asp8 initiates a nucleophilic attack upon the chlorinated carbon of the substrate in a substitution reaction, eliminating chloride.
Step 2. Asp176 deprotonates water, which initiates a nucleophilic attack on the carbonyl of Asp8, as demonstrated by isotope studies, eliminating Asp8 while maintaining R stereochemistry, which is inverted to that of the S-haloacid substrate.
Step 3. In an inferred return step, water deprotonates Asp176.
Chemical components: enzyme-substrate complex formation, intermediate terminated, inferred reaction step, overall product formed, bimolecular nucleophilic substitution, hydrolysis, enzyme-substrate complex cleavage, native state of enzyme regenerated, proton transfer, intermediate collapse, overall reactant used, intermediate formation, atom stereo change
References: (PMID:10521454); (PMID:11006296); (PMID:7490277); (PMID:12589697); (PMID:9614112); (PMID:26645146); doi:10.1021/bi0202373; doi:10.1021/bi001171j
